# αβ-Hydrolase 12
Class: enzyme
Family: 2-Acylglycerol ester turnover
Genes: human ABHD12; mouse Abhd12; rat Abhd12

Ligands:
Approved drug: orlistat (inhibitor, inhibition; pIC50 7.1; human; PMID 18657971)
DO264 (inhibitor, inhibition, selective; pIC50 8.0; human; PMID 30720278)